Organism: Homo sapiens
Source: DisGeNet, disease

Members (2):
1. KRT18, KRT8

Category: COPPER TOXICOSIS, IDIOPATHIC